GRIN1 (glutamate receptor, ionotropic, N-methyl D-aspartate 1)
Signalling relations curated in SPIKE. Organism: Homo sapiens.

- Member of: GRIN (family)
- Interacts with: ERBB4 (Y2H) [PMID 16767099, 17145710]; PLCB4 (Y2H) [PMID 17145710]; DLG4 [PMID 11937501]